SNF-related serine/threonine-protein kinase (gene SNRK, UniProt Q9NRH2, HMDBP08812, locus 3p22.1); also called SNF1-related kinase

Organism: Homo sapiens
EC: 2.7.11.1
Location: Nucleus
General function: Involved in protein kinase activity
Specific function: May play a role in hematopoietic cell proliferation or differentiation. Potential mediator of neuronal apoptosis
Domains: Pkinase (PF00069)

Associated metabolites
Magnesium; Adenosine triphosphate; ADP

Gene Ontology
Function: protein serine/threonine kinase activity; protein kinase activity; adenyl ribonucleotide binding; binding; catalytic activity; transferase activity; transferase activity, transferring phosphorus-containing groups; kinase activity; nucleoside binding; purine nucleoside binding; adenyl nucleotide binding; atp binding
Process: cellular metabolic process; metabolic process; phosphorus metabolic process; phosphate metabolic process; phosphorylation; protein amino acid phosphorylation

References
PMID 14702039, PMID 15489334, PMID 19608861, PMID 19690332, PMID 19413330, PMID 12168954, PMID 17974005, PMID 18220336, PMID 7788527, PMID 17344846, PMID 15733851, PMID 12234663, PMID 8654423